Curated chemical-gene interactions, Comparative Toxicogenomics Database
Organism: Rattus norvegicus

Effects on cell and tissue processes:
- the compound results in decreased adult locomotory behavior (PMID 25900269)
- the compound results in increased pilomotor reflex, in Hair (PMID 25900269)

Compound: LMWH-DOCA conjugate (MeSH C521279)
